NMNAT1 (Homo sapiens): relations recorded in Comparative Toxicogenomics Database
This database curates links between chemicals and genes. Its gene-to-gene pairs are inferred by rule, often only because both genes are linked to the same chemical, so the cited papers may not show a direct effect.

NMNAT1 controls expression of IL6 [PMID 24771768].
NMNAT1 has its state changed by ADIPOQ [PMID 19081562, 24771768]; AKR1C3 [PMID 19010312, 20036328, 24771768]; BMP15 [PMID 22366471, 24771768]; BMP2 [PMID 23313114, 24771768]; CGA [PMID 19501113, 20378682, 22451503, 24771768]; CGB3 [PMID 8263139, 18191855, 19368227, 20130263, 22429990, 22461451 and 2 more]; CGB5 [PMID 8263139, 18191855, 19368227, 20130263, 22429990, 22461451 and 2 more]; CGB8 [PMID 8263139, 18191855, 19368227, 20130263, 22429990, 22461451 and 2 more]; COMT [PMID 15288375, 24771768]; CYP19A1 [PMID 9435150, 16024248, 16030167, 16054388, 16569475, 21259292 and 4 more]; CYP1A1 [PMID 24771768, 31374317]; CYP2C19 [PMID 9714305, 24771768]; ESR1 [PMID 16061840, 24771768]; ESRRA [PMID 20351196, 24771768]; FGF8 [PMID 24771768]; FGF9 [PMID 22798350, 24771768]; FSHB [PMID 8263139, 17028438, 18535249, 19081562, 19501113, 22067323 and 12 more]; GDF9 [PMID 22366471, 24771768]; HSD17B1 [PMID 16054388, 18855374, 24771768]; HSD17B12 [PMID 16166196, 17280614, 17641292, 24771768]; HSD17B2 [PMID 16054388, 24771768]; HSD17B4 [PMID 16054388, 24771768]; HSD17B7 [PMID 16054388, 24771768]; IGF1 [PMID 17656051, 19081562, 21239528, 21315524, 22798350, 23152920 and 2 more]; IGF2 [PMID 24055520, 24771768].
NMNAT1 has its state changed by LHB [PMID 8263139, 19394185, 23433069, 24771768]; NAMPT [PMID 23315983, 24771768]; PRL [PMID 2943108, 12650681, 24771768]; SULT1E1 [PMID 24771768]; TGFB1 [PMID 18635743, 24771768]; TNF [PMID 16030167, 24771768].
NMNAT1 is affected by (+)-catechin [PMID 24763279]; 17beta-estradiol [PMID 24771768]; 2,2',4,4'-Tetrabromodiphenyl ether [PMID 31675489]; 2,3,7,8-tetrachlorodibenzodioxine [PMID 21570461, 22574217]; 2,4,6-tribromophenol [PMID 31675489]; 3,3',5,5'-tetrabromobisphenol A [PMID 31675489]; FR900359 [PMID 37730182]; Resveratrol [PMID 24771768]; aflatoxin B1 [PMID 30157460]; aristolochic acid A [PMID 33212167]; benzo[a]pyrene [PMID 27901495]; bisphenol A [PMID 31675489, 33376534]; caffeine [PMID 35688186]; copper(II) sulfate [PMID 19549813]; cyclosporin A [PMID 25562108]; decabromodiphenyl ether [PMID 31675489]; fulvestrant [PMID 24771768]; hydrolysable tannin [PMID 29935245]; ivermectin [PMID 32959892]; methylmercury chloride [PMID 28001369]; potassium dichromate [PMID 23718831]; sulforaphane [PMID 31838189]; valproic acid [PMID 23179753, 25979313, 28001369].
NMNAT1 is in a complex with IL6.